# RhaR regulon

Organism: Streptomyces coelicolor A3(2)
Source: RegPrecise 3
Regulator type: Transcription factor
Regulation mode: repressor
Size: 20 genes in 6 operons
Method: comparative genomics reconstruction; positions are relative to the first gene's start codon

Regulated operons:
- rhaG-rhaH-rhaJ-rhaF-rhaM-rhaR. Site: TGTGTGAAACGATTCAGAAC at -228 (score 6.1). Genes: rhaG (SCO0811): L-rhamnose ABC transporter, duplicated ATP-binding component; rhaH (SCO0810): L-rhamnose ABC transporter, permease component 1; rhaJ (SCO0809): L-rhamnose ABC transporter, permease component 2; rhaF (SCO0808): L-rhamnose ABC transporter, periplasmic rhamnose-binding protein; rhaM (SCO0807): L-rhamnose mutarotase; rhaR (SCO0806): Rhamnose utilization transcriptional regulator RhaR, LacI family.
- rhaI-rhaEW-rhaB-lldE-lldF-lldG. Site: GTTCTGAATCGTTTCACACA at -68 (score 6.1). Genes: rhaI (SCO0812): L-rhamnose isomerase (EC 5.3.1.14); rhaEW (SCO0813): Rhamnulose-1-phosphate aldolase (EC 4.1.2.19) / Lactaldehyde dehydrogenase (EC 1.2.1.22); rhaB (SCO0814): Rhamnulokinase (EC 2.7.1.5); lldE (SCO0815): L-lactate dehydrogenase, Fe-S oxidoreductase subunit; lldF (SCO0816): L-lactate dehydrogenase, iron-sulfur cluster-binding subunit; lldG (SCO0817): L-lactate dehydrogenase, hypothetical subunit.
- rhmA2. Site: GGATTGAATCGATTCAATCA at -53 (score 4.3). Genes: rhmA2 (SCO0372): Predicted alpha-L-rhamnosidase.
- rhiL-rhiF-rhiG. Site: TACTTGAAACGATTCATGAG at -48 (score 4.8). Genes: rhiL (SCO1539): Putatuve rhamnogalacturonides ABC transporter, substrate-binding protein; rhiF (SCO1538): Putatuve rhamnogalacturonides ABC transporter, permease component 1; rhiG (SCO1537): Putatuve rhamnogalacturonides ABC transporter, permease component 2.
- SCF41.30c-SCF41.29c-SCF41.28c. Site: CGAGTAAAACGATTCAATCG at -41 (score 4). Genes: SCF41.30c (SCO0371): COG3533 secreted protein; SCF41.29c (SCO0370): Predicted alpha-L-rhamnosidase; SCF41.28c (SCO0369): putative secreted protein.
- rhmA3. Site: CGGTTGAAACGTTTCAAGCG at 22 (score 4.9). Genes: rhmA3 (SCO0488): putative rhamnosidase.

Biological process: Rhamnose utilization
Effector: Rhamnose
Regulator family: LacI
Regulator locus tag: SCO0806
Regulog: RhaR - Streptomycetaceae
